Regulon: RutR regulon
Species: Jannaschia sp. CCS1
Database: RegPrecise 3
Biological process: Pyrimidine utilization
Effector: Uracil
Regulator family: TetR
Regulator locus tag: Jann_2710
Regulog: RutR - Rhodobacterales
Regulator type: Transcription factor
Regulation mode: repressor
Size: 24 genes in 5 operons
Method: comparative genomics reconstruction; positions are relative to the first gene's start codon

Regulated operons:
Operon deoC-Jann_0788-Jann_0787-ald
  Site: TTTTGACCGTTTGGTCAACC at -65 (score 5.6)
  deoC (Jann_0789): Deoxyribose-phosphate aldolase (EC 4.1.2.4)
  Jann_0788: Hypothetical protein
  Jann_0787: Hypothetical protein
  ald (Jann_0786): Aldehyde dehydrogenase (EC 1.2.1.3)
Operon rutR
  Site: TTTTGACCAAACGGTCAAGG at -177 (score 5.4)
  rutR (Jann_2710): Transcriptional regulator RutR of pyrimidine catabolism, TetR family
Operon codA-pytM-amiC-pytN-pytO-pytQ
  Site: ATTTTACCATATGGTAAGGA at -36 (score 5.5)
  codA (Jann_1306): Cytosine deaminase (EC 3.5.4.1)
  pytM (Jann_1305): Predicted pyrimidine ABC transporter, substrate-binding protein
  amiC (Jann_1304): Predicted amidase
  pytN (Jann_1303): Predicted pyrimidine ABC transporter, ATP-binding protein
  pytO (Jann_1302): Predicted pyrimidine ABC transporter, permease protein 1
  pytQ (Jann_1301): Predicted pyrimidine ABC transporter, permease protein 2
Operon pydX-pydA
  Site: ATTTTACCATTTGATAAATT at -76 (score 5.8)
  pydX (Jann_2713): Pyridine nucleotide-disulphide oxidoreductase associated with reductive pyrimidine catabolism
  pydA (Jann_2712): Dihydropyrimidine dehydrogenase [NADP+] (EC 1.3.1.2)
Operon praX-Jann_2708-pydC-Jann_2706-pydB-Jann_2704-pytA-Jann_2702-pytB-pytC-pytD
  Site: CCTTGACCGTTTGGTCAAAA at -57 (score 5.7)
  praX (Jann_2709): Omega-amino acid--pyruvate aminotransferase (EC 2.6.1.18)
  Jann_2708: Hypothetical protein
  pydC (Jann_2707): Beta-ureidopropionase (EC 3.5.1.6)
  Jann_2706: hypothetical protein
  pydB (Jann_2705): phenylhydantoinase
  Jann_2704: Hypothetical protein
  pytA (Jann_2703): Pyrimidine ABC transporter, ATP-binding protein
  Jann_2702: Predicted N-acetyltransferase
  pytB (Jann_2701): Pyrimidine ABC transporter, permease protein 1
  pytC (Jann_2700): Pyrimidine ABC transporter, permease protein 2
  pytD (Jann_2699): Pyrimidine ABC transporter, substrate-binding protein
